A human gene variant entry

Variations:
- mutations; OmimVar: 608749

Networks:
- Chromosome cohesion and segregation (nt06512)

Diseases:
- Cornelia de Lange syndrome (H00631)

This variant is BRD4 mutation.
KEGG variant 23476v1, Homo sapiens
Type: Loss of function
Gene: BRD4  bromodomain-containing protein 4 isoform long

References:
- Olley G et al. BRD4 interacts with NIPBL and BRD4 is mutated in a Cornelia de Lange-like syndrome. Nat Genet 50:329-332 (2018) doi:10.1038/s41588-018-0042-y
